MNXR183922: CrtZ

Reaction: all-trans-beta-carotene + 2 H(+) + 2 Reduced-ferredoxins + O2 = 2 Oxidized-ferredoxins + beta-cryptoxanthin + H2O
Mass and charge balanced.
Compounds:
- all-trans-beta-carotene (MNXM1108250; chebi:17579), C40H56, charge 0, SMILES CC1=C(/C=C/C(C)=C/C=C/C(C)=C/C=C/C=C(C)/C=C/C=C(C)/C=C/C2=C(C)CCCC2(C)C)C(C)(C)CCC1
- H(+) (MNXM1; mnx:PROTON), H, charge 1, SMILES [H+]
- Reduced-ferredoxins (MNXM681091; seedM:cpd28082), Fe2S2*8, charge 5, SMILES [*][*][Fe+2]1([*][*])S[Fe+3]([*][*])([*][*])S1
- O2 (MNXM735438; chebi:15379), O2, charge 0, SMILES O=O
- Oxidized-ferredoxins (MNXM588581; seedM:cpd27757), Fe2S2*8, charge 6, SMILES [*][*][Fe+3]1([*][*])S[Fe+3]([*][*])([*][*])S1
- beta-cryptoxanthin (MNXM729605; chebi:10362), C40H56O, charge 0, SMILES CC1=C(/C=C/C(C)=C/C=C/C(C)=C/C=C/C=C(C)/C=C/C=C(C)/C=C/C2=C(C)C[C@@H](O)CC2(C)C)C(C)(C)CCC1
- H2O (WATER; mnx:WATER), H2O, charge 0, SMILES [H]O[H]

The same reaction in each source database:
- ModelSEED rxn41219 (CrtZ): O2 + 2 H+ + beta-Carotene + 2 Reduced-ferredoxins = H2O + beta-Cryptoxanthin + 2 Oxidized-ferredoxins
